Possible Homo sapiens genes, matched automatically to the figure's text: SMAD4, HJV, HFE, TF, BAMBI, IFNG, TNF, THSD4, THBS1, EMP3, NCOR1, E2F4, FST, DAXX, RHOA, NODAL

Caption: TGF-β signalling pathway in basal subtype with prognostic implications. The TGF-β signalling pathway is differentially expressed in the basal subtype and stratifies prognosis according to the WWOX/HIF1A ratio. Good prognosis tumours show higher expression of genes involved in oxidative metabolism and tumour suppression. In the figure, yellow indicates good prognosis, pink indicates poor prognosis, and green indicates genes with unchanged expression
Paper: Prognostic Significance of WWOX/HIF1A Ratio in Cancer Subtypes: Insights into Metabolism, ECM, and EMT. Izabela Baryła, et al. Biology (Basel). 2025 Sep;14(9). PMC12467568, F2
Pathway figure: TGFB signalling pathway in basal subtype with prognostic implications
